L-arginine biosynthesis in Rhizobium etli (strain CIAT 652)

Class: Amino-acid biosynthesis

Sub-pathway: L-arginine from L-ornithine and carbamoyl phosphate
Step 3 of 3: Argininosuccinate lyase, gene argH (RHECIAT_CH0004066), UniProt B3PPC1, EC 4.3.2.1
  2-(N(omega)-L-arginino)succinate = fumarate + L-arginine [RHEA:24020]
  Location: Cytoplasm
  Evidence for the pathway: by sequence model

Sub-pathway: N(2)-acetyl-L-ornithine from L-glutamate
Step 2 of 4: Acetylglutamate kinase, gene argB (RHECIAT_CH0000469), UniProt B3Q031, EC 2.7.2.8
  N-acetyl-L-glutamate + ATP = N-acetyl-L-glutamyl 5-phosphate + ADP [RHEA:14629]
  Location: Cytoplasm
  Evidence for the pathway: by sequence model
Step 3 of 4: N-acetyl-gamma-glutamyl-phosphate reductase, gene argC (RHECIAT_CH0001636), UniProt B3PVH2, EC 1.2.1.38
  N-acetyl-L-glutamate 5-semialdehyde + phosphate + NADP(+) = N-acetyl-L-glutamyl 5-phosphate + NADPH + H(+) [RHEA:21588]
  Location: Cytoplasm
  Function: Catalyzes the NADPH-dependent reduction of N-acetyl-5-glutamyl phosphate to yield N-acetyl-L-glutamate 5-semialdehyde.
  Evidence for the pathway: by sequence model
